SSR180711
Mus musculus, Comparative Toxicogenomics Database, MeSH C516833

Interactions in context:
- SSR180711 binds to and results in increased activity of CHRNA7 protein (PMID 18848931)
